Phosphatidylethanolamine biosynthesis in Bordetella petrii (strain ATCC BAA-461 / DSM 12804 / CCUG 43448 / CIP 107267 / Se-1111R)

Class: Phospholipid metabolism

Sub-pathway: phosphatidylethanolamine from CDP-diacylglycerol
Step 2 of 2: Phosphatidylserine decarboxylase proenzyme, gene psd (Bpet2337), UniProt A9IM91, EC 4.1.1.65
  a 1,2-diacyl-sn-glycero-3-phospho-L-serine + H(+) = a 1,2-diacyl-sn-glycero-3-phosphoethanolamine + CO2 [RHEA:20828]
  Cofactors: pyruvate
  Location: Cell membrane; Peripheral membrane protein
  Evidence for the pathway: by sequence model
